Organism: Homo sapiens
Source: UniProt family, family

Members (3):
HAVCR1, HAVCR2, TIMD4

Category: Immunoglobulin superfamily, TIM